rhodopsin kinase
Rhea reaction RHEA:56552

Enzyme classification: EC 2.7.11.14, rhodopsin kinase
Equation: L-threonyl-[rhodopsin] + ATP = O-phospho-L-threonyl-[rhodopsin] + ADP + H(+)
Participants:
- L-threonyl-[rhodopsin]: GENERIC:14596; reactive part L-threonine residue (CHEBI:30013)
- ATP [ATP(4−)]: CHEBI:30616; formula C10H12N5O13P3, charge -4; SMILES Nc1ncnc2c1ncn2[C@@H]1O[C@H](COP(=O)([O-])OP(=O)([O-])OP(=O)([O-])[O-])[C@@H](O)[C@H]1O
- O-phospho-L-threonyl-[rhodopsin]: GENERIC:14597; reactive part O-phospho-L-threonine residue (CHEBI:61977)
- ADP [ADP(3−)]: CHEBI:456216; formula C10H12N5O10P2, charge -3; SMILES Nc1ncnc2c1ncn2[C@@H]1O[C@H](COP(=O)([O-])OP(=O)([O-])[O-])[C@@H](O)[C@H]1O
- H(+) [hydron]: CHEBI:15378; formula H, charge 1; SMILES [H+]
Reaction SMILES (left to right): *N[C@H](C(*)=O)[C@@H](C)O.NC1=NC=NC2=C1N=CN2[C@@H]1O[C@H](COP(=O)([O-])OP(=O)([O-])OP(=O)([O-])[O-])[C@@H](O)[C@H]1O>>*N[C@H](C(*)=O)[C@@H](C)OP(=O)([O-])[O-].NC1=NC=NC2=C1N=CN2[C@@H]1O[C@H](COP(=O)([O-])OP(=O)([O-])[O-])[C@@H](O)[C@H]1O.[H+]
Status: approved, chemically balanced.
Specific form of: L-threonyl-[protein] + ATP = O-phospho-L-threonyl-[protein] + ADP + H(+) (RHEA:46608)

Enzymes curated in Swiss-Prot (12 proteins, 8 organisms):
- Bos taurus (Bovine): GRK1, Rhodopsin kinase GRK1 (P28327; experimental; PMID:12686556, PMID:1527025, PMID:16675451, PMID:1730692, PMID:21299498); GRK7, Opsin kinase GRK7 (Q8WMV0; by similarity)
- Danio rerio (Zebrafish) (Brachydanio rerio): grk7b, Opsin kinase grk7-b (Q1XHL7; experimental; PMID:16787417); grk7a, Opsin kinase grk7a (Q49HM9; experimental; PMID:16787417)
- Homo sapiens (Human): GRK1, Rhodopsin kinase GRK1 (Q15835; experimental; PMID:15946941); GRK7, Opsin kinase GRK7 (Q8WTQ7; experimental; PMID:15946941)
- Mus musculus (Mouse): Grk1, Rhodopsin kinase GRK1 (Q9WVL4; experimental; PMID:10097103)
- Ictidomys tridecemlineatus (Thirteen-lined ground squirrel) (Spermophilus tridecemlineatus): GRK7, Rhodopsin kinase GRK7 (Q9Z2G7; by similarity)
- Rattus norvegicus (Rat): Grk1, Rhodopsin kinase GRK1 (Q63651; by similarity)
- Sus scrofa (Pig): GRK7, Opsin kinase GRK7 (Q8WP15; by similarity)
- Xenopus laevis (African clawed frog): grk7-a, Opsin kinase grk7-a (B6CZ17; by similarity); grk7-b, Opsin kinase grk7-b (B6CZ18; by similarity)

Literature: PMID:14654303, PMID:9380677, PMID:690139, PMID:1527025, PMID:11754336, PMID:16787417, PMID:8812493, PMID:2844754, PMID:164024, PMID:3014340, PMID:10097103
